Organism: Homo sapiens
EC: 1.4.3.21
Location: Isoform 2:Cytoplasm
General function: Involved in copper ion binding
Specific function: Has a monoamine oxidase activity with substrate specificity for 2-phenylethylamine and tryptamine. May play a role in adipogenesis. May be a critical modulator of signal transmission in retina.
Domains: Cu_amine_oxid (PF01179), Cu_amine_oxidN2 (PF02727), Cu_amine_oxidN3 (PF02728)

## Reactions
reaction R02382 (experimental data)
reaction R02529 (experimental data)
reaction R02613 (experimental data)
reaction R03139 (experimental data)
reaction R04027 (experimental data)
reaction R04300 (experimental data)
reaction R06154 (experimental data)
reaction R06740 (experimental data)

## Pathways
beta-Alanine metabolism (map00410); Glycine, serine and threonine metabolism (map00260); Phenylalanine metabolism (map00360); Tyrosine metabolism (map00350)

## Associated metabolites
Calcium; Copper; 1,3-Diaminopropane; Ammonia; Dopamine; Methylamine; Tyramine; Pyruvaldehyde; Oxygen; Formaldehyde; 1-Phenylethylamine; Water; Aminoacetone; Cadaverine; Hydrogen peroxide; N-Methylputrescine; 3,4-Dihydroxyphenylacetaldehyde; Phenylacetaldehyde; Quinone; Histamine; Topaquinone; 4-Hydroxyphenylacetaldehyde; Phenylethylamine; 3-Aminopropionaldehyde; Hydrogen Ion; 1-Methylpyrrolinium; 5-Aminopentanal

## Gene Ontology
Biological process: amine metabolic process; catecholamine metabolic process; visual perception
Cellular component: cytoplasm; plasma membrane
Function: primary amine oxidase activity; copper ion binding; cation binding; metal ion binding; binding; catalytic activity; ion binding; transition metal ion binding; cofactor binding; oxidoreductase activity, acting on the ch-nh2 group of donors, oxygen as acceptor; oxidoreductase activity; quinone binding; oxidoreductase activity, acting on the ch-nh2 group of donors
Molecular function: tryptamine:oxygen oxidoreductase (deaminating) activity; primary amine oxidase activity; phenethylamine:oxygen oxidoreductase (deaminating) activity; copper ion binding; aminoacetone:oxygen oxidoreductase(deaminating) activity; quinone binding; aliphatic-amine oxidase activity; electron carrier activity
Process: metabolic process; nitrogen compound metabolic process; oxidation reduction; amine metabolic process

## References
PMID 15489334, PMID 16625196, PMID 17400359, PMID 19588076, PMID 9119395, PMID 9722954, PMID 12755418

Protein: Retina-specific copper amine oxidase (gene AOC2, UniProt O75106, HMDBP00394, locus 17q21); also called Amine oxidase [copper-containing], RAO, SSAO, Semicarbazide-sensitive amine oxidase